Organism: Serratia proteamaculans (strain 568)

Sub-pathway: UDP from UMP (UMPK route)
Step 1 of 1: Uridylate kinase, gene pyrH (Spro_3788), UniProt A8GIE4, EC 2.7.4.22
  UMP + ATP = UDP + ADP [RHEA:24400]
  Regulation: Allosterically activated by GTP. Inhibited by UTP.
  Location: Cytoplasm
  Function: Catalyzes the reversible phosphorylation of UMP to UDP.
  Evidence for the pathway: by sequence model

Sub-pathway: CTP from UDP
Step 2 of 2: CTP synthase, gene pyrG (Spro_0794), UniProt A8G9W0, EC 6.3.4.2
  UTP + L-glutamine + ATP + H2O = CTP + L-glutamate + ADP + phosphate + 2 H(+) [RHEA:26426]
  L-glutamine + H2O = L-glutamate + NH4(+) [RHEA:15889]
  UTP + NH4(+) + ATP = CTP + ADP + phosphate + 2 H(+) [RHEA:16597]
  Regulation: Allosterically activated by GTP, when glutamine is the substrate; GTP has no effect on the reaction when ammonia is the substrate. The allosteric effector GTP functions by stabilizing the protein conformation that binds the tetrahedral intermediate(s) formed during glutamine hydrolysis. Inhibited by the product CTP, via allosteric rather than competitive inhibition.
  Function: Catalyzes the ATP-dependent amination of UTP to CTP with either L-glutamine or ammonia as the source of nitrogen. Regulates intracellular CTP levels through interactions with the four ribonucleotide triphosphates.
  Evidence for the pathway: by sequence model

Pathway: CTP biosynthesis via de novo pathway (pyrimidine metabolism) in Serratia proteamaculans (strain 568).
